AKT2: innate immunity interactions
Curated in InnateDB. Organism: Homo sapiens.

- AKT2 interacts with CDKN1A (physical association). coimmunoprecipitation, fibroblast, PMID 16982699
- AKT2 interacts with MTCP1 (physical association). fluorescence polarization spectroscopy, PMID 15169787
- AKT2 interacts with MTCP1NB (physical association). nuclear magnetic resonance, PMID 15169787
- AKT2 interacts with Myod1 (transcriptional regulation). electrophoretic mobility supershift assay, PMID 11948187
- AKT2 interacts with PLEKHO1 (physical association). pull down, PMID 17942896; anti tag coimmunoprecipitation, kidney cell line, PMID 17942896; affinity chromatography technology, PMID 17942896
- AKT2 interacts with PRKCZ (physical association). coimmunoprecipitation, epithelial cell, breast adenocarcinoma cell line, PMID 18353613; affinity chromatography technology, PMID 18353613
- AKT2 interacts with TCL1A (physical association). nuclear magnetic resonance, PMID 15169787; coimmunoprecipitation, T-lymphoblast, PMID 11707444; fluorescence polarization spectroscopy, PMID 15169787; x ray scattering, PMID 15169787; affinity chromatography technology, PMID 10983986; affinity chromatography technology, PMID 11707444
- AKT2 physically interacts with CHUK (physical interaction). coimmunoprecipitation, kidney cell line, PMID 12048203; enzymatic study, PMID 12048203
- AKT2 physically interacts with FSHR (physical interaction). anti tag coimmunoprecipitation, kidney cell line, PMID 15070827
- AKT2 physically interacts with GSK3B (physical interaction). x-ray crystallography, PMID 12434148
- AKT2 physically interacts with MAPK8 (physical interaction). anti tag coimmunoprecipitation, kidney cell line, PMID 12697749
- APPL1 interacts with AKT2 (physical association). two hybrid, PMID 10490823; coimmunoprecipitation, epithelial cell, ovary cancer cell, PMID 10490823; affinity chromatography technology, PMID 10490823; affinity chromatography technology, PMID 17030088
- APPL1 physically interacts with AKT2 (physical interaction). anti tag coimmunoprecipitation, kidney cell line, PMID 15070827; anti tag coimmunoprecipitation, kidney cell line, PMID 17030088; pull down, PMID 10490823; two hybrid, PMID 10490823
- CLIP3 interacts with AKT2 (physical association). anti tag coimmunoprecipitation, kidney cell line, PMID 19139280; affinity chromatography technology, PMID 19139280
- Cleavage reaction involving CASP3 and AKT2 (cleavage reaction; CASP3 as enzyme, AKT2 as enzyme target). protease assay, PMID 17544405; enzymatic study, PMID 17544405
- Complex of 3 interactors (phosphorylation reaction). protein kinase assay, fibroblast, PMID 16221682
- MAP3K5 physically interacts with AKT2 (physical interaction). coimmunoprecipitation, ovary cancer cell line, PMID 12697749; enzymatic study, PMID 12697749
- PHLPP1 interacts with AKT2 (physical association). coimmunoprecipitation, lung cancer cell line, PMID 17386267
- PHLPP2 interacts with AKT2 (physical association). coimmunoprecipitation, lung cancer cell line, PMID 17386267
- Phosphorylation of ZFP36L1 by AKT2 (phosphorylation reaction; AKT2 as enzyme, ZFP36L1 as enzyme target). in-gel kinase assay, PMID 17030608; protein kinase assay, PMID 17030608; in-gel kinase assay, PMID 15538381
- Phosphorylation of MYO5A by AKT2 (phosphorylation; AKT2 as enzyme, MYO5A as enzyme target). in-gel kinase assay, PMID 17515613
- Phosphorylation of Tbc1d1 by AKT2 (phosphorylation reaction; AKT2 as enzyme, Tbc1d1 as enzyme target). protein kinase assay, PMID 18276596
- Phosphorylation of KHSRP by AKT2 (phosphorylation reaction; AKT2 as enzyme, KHSRP as enzyme target). in-gel kinase assay, PMID 17177604
- Phosphorylation of CHUK by AKT2 (phosphorylation; CHUK as enzyme target, AKT2 as enzyme). in-gel kinase assay, epithelial cell, ovary cancer cell line, PMID 12048203
- Phosphorylation of CTNNB1 by AKT2 (phosphorylation reaction; AKT2 as enzyme, CTNNB1 as enzyme target). in-gel kinase assay, PMID 17287208
- Phosphorylation of SH3RF1 by AKT2 (phosphorylation reaction; AKT2 as enzyme, SH3RF1 as enzyme target). in-gel kinase assay, PMID 17535800
- Phosphorylation of AKT2 by MAPKAPK2 (phosphorylation reaction; MAPKAPK2 as enzyme, AKT2 as enzyme target). in-gel kinase assay, PMID 16793766
- Phosphorylation of AKT2 by PDK1 (phosphorylation; PDK1 as enzyme, AKT2 as enzyme target). protein kinase assay, PMID 9512493
- Phosphorylation of SIK2 by AKT2 (phosphorylation; AKT2 as enzyme, SIK2 as enzyme target). in-gel kinase assay, PMID 17805301
- Phosphorylation of XIAP by AKT2 (phosphorylation; XIAP as enzyme target, AKT2 as enzyme). protein kinase assay, PMID 14645242
- Phosphorylation of MAP3K5 by AKT2 (phosphorylation; AKT2 as enzyme, MAP3K5 as enzyme target). protein kinase assay, ovary cancer cell line, PMID 12697749
- Phosphorylation of ESR1 by AKT2 (phosphorylation; AKT2 as enzyme, ESR1 as enzyme target). protein kinase assay, breast cancer cell, PMID 11507039